MNXR113276: 8-oxoguanine aminohydrolase

Reaction: urate + NH4(+) = H(+) + 8-oxoguanine + H2O
Mass and charge balanced.
Compounds:
- urate (MNXM1105965; chebi:17775), C5H4N4O3, charge 0, SMILES O=C1NC(=O)C2=C(N1)NC(=O)N2
- NH4(+) (MNXM729302; chebi:28938), H4N, charge 1, SMILES [H][N+]([H])([H])[H]
- H(+) (MNXM1; mnx:PROTON), H, charge 1, SMILES [H+]
- 8-oxoguanine (MNXM2795; chebi:52617), C5H5N5O2, charge 0, SMILES NC1=NC2=C(NC(=O)N2)C(=O)N1
- H2O (WATER; mnx:WATER), H2O, charge 0, SMILES [H]O[H]
EC numbers: 3.5.4.32 (8-oxoguanine deaminase)

The same reaction in each source database:
- KEGG R09876 (8-oxoguanine aminohydrolase): 8-Oxoguanine + H2O <=> Urate + Ammonia
- MetaCyc RXN-11455: H+ + 7,8-dihydro-8-oxoguanine + H2O = urate + ammonium
- Rhea 32067: 8-oxoguanine + H2O + H(+) = urate + NH4(+)
- ModelSEED rxn16715 (8-oxoguanine aminohydrolase; 8-oxoguanine deaminase; R09876): H2O + H+ + 8-Oxoguanine = NH3 + Urate
- ModelSEED rxn43708: H2O + H+ + 8-Oxoguanine = Urate + NH4+
